Organism: Clostridium kluyveri (strain NBRC 12016)

Member: tRNA (guanine-N(7)-)-methyltransferase, gene trmB (CKR_2502), UniProt B9E4X8, EC 2.1.1.33
  guanosine(46) in tRNA + S-adenosyl-L-methionine = N(7)-methylguanosine(46) in tRNA + S-adenosyl-L-homocysteine [RHEA:42708]
  Function: Catalyzes the formation of N(7)-methylguanine at position 46 (m7G46) in tRNA.
  Evidence for the pathway: by sequence model

Pathway: N(7)-methylguanine-tRNA biosynthesis (trna modification) in Clostridium kluyveri (strain NBRC 12016).
